Automatic matches of the figure's words to Homo sapiens gene names (unchecked): BCR, CD40, LTBR, PLCG1, PLCG2, TRAF6, MYD88, TRAF3, IRAK1, TRADD, TRAF2, TRAF5, BCL10, MALT1, GRAMD4, ITCH, RELB

Caption: NF-κB signaling pathway processes and associated ubiquitination. The NF-κB signaling pathway is classified into canonical and non-canonical pathways. The classical pathway relies primarily on the activation of the IκB kinase complex β (IKKβ) and the phosphorylation and degradation of IκB by the inflammatory immune response, leading to nuclear transcription of NF-κB (primarily p50/RelA dimer) molecules. The non-classical pathway is stimulated by a cytokine (CD40L, BAFF), which leads to the activation of NIK and IKKα, then partial degrading p100 to p52 and forming NF-κB molecules with RelB. A large number of E3 ubiquitin ligases are involved in this pathway, some acting as transducers and others activating or inhibiting the NF-κB signaling pathway by ubiquitinating and degrading related proteins
Paper: Ubiquitination in hepatocellular carcinoma immunity. Jianan Zhao, et al. J Transl Med. 2025;23(NA). PMC12102898, F3
Pathway figure: NFKB signaling pathway processes and associated ubiquitination
